Relations of Homo sapiens SETD2 in Comparative Toxicogenomics Database, through Pathway Commons
This database curates links between chemicals and genes. Its gene-to-gene pairs are inferred by rule, often only because both genes are linked to the same chemical, so the cited papers may not show a direct effect.

SETD2 controls expression of CADM1 [PMID 37147272]; CLDN11 [PMID 37147272]; THBS2 [PMID 37147272].
SETD2 has its expression controlled by INS [PMID 28628672]; NOG [PMID 27188386].
SETD2 has its state changed by AQP7 [PMID 11972053, 32406909]; AQP9 [PMID 11972053, 19341753, 32406909]; AS3MT [PMID 28537708, 32406909]; CTSL [PMID 23968587, 32406909]; GSTO1 [PMID 16930657, 32406909]; PNP [PMID 12928150, 19248796, 32406909]; SLCO1B1 [PMID 16479312, 32406909].
SETD2 is affected by 17beta-estradiol [PMID 32030086]; 3-isobutyl-1-methyl-7H-xanthine [PMID 28628672]; CGP 52608 [PMID 28238834]; FR900359 [PMID 37730182]; N(6)-methyladenosine [PMID 36260529]; Vitamin E [PMID 19244175]; aristolochic acid A [PMID 33212167]; arsenite(3-) [PMID 32406909]; benzo[a]pyrene [PMID 30157460]; benzo[a]pyrene diol epoxide I [PMID 19150397, 20382639]; berberine [PMID 27311644]; bisphenol A [PMID 30816183, 32030086]; bisphenol F [PMID 28628672]; cadmium atom [PMID 23369406]; caffeine [PMID 35688186]; cobalt dichloride [PMID 36260529]; copper(II) oxide [PMID 25470785]; coumarin [PMID 35688186]; desferrioxamine B [PMID 23483119]; dexamethasone [PMID 28628672]; diuron [PMID 35967413]; dorsomorphin [PMID 27188386]; doxorubicin [PMID 29803840]; formaldehyde [PMID 20655997]; geldanamycin [PMID 26705709].
SETD2 is affected by hydrogen peroxide [PMID 18951874]; indometacin [PMID 28628672]; methylmercury chloride [PMID 26272509]; ozone [PMID 35430440]; quercetin [PMID 19207037]; ribonucleotide; sodium arsenite [PMID 32844245]; tert-butyl hydroperoxide [PMID 15336504]; theophylline [PMID 18951874]; thimerosal [PMID 27188386]; trichostatin A [PMID 26272509, 27188386]; valproic acid [PMID 28001369]; vorinostat [PMID 27188386].
SETD2 is in a complex with G3BP1; RORA.